Complex: CRSP complex
Species: Homo sapiens
Database: CORUM
Description: Several identical subunits appear in protein complexes like DRIP/ARC, CRSP, NAT, PC2, SMCC and Mediator, indicating that unique classes of transcription activators may share common sets or subsets of cofactors. At the time of annotation, the additional 85kD component CRSP5 of the protein complex was not found in the UniProt database.
Synonyms: cofactor required for Sp1
Functions: protein binding; nucleus; positive regulation of DNA-templated transcription
Purification: cosedimentation through density gradient; ion exchange chromatography
Reference: PMID 9989412

Subunits (8):
- MED1 (mediator complex subunit 1): Mediator of RNA polymerase II transcription subunit 1
- MED14 (mediator complex subunit 14): Mediator of RNA polymerase II transcription subunit 14
- MED17 (mediator complex subunit 17): Mediator of RNA polymerase II transcription subunit 17
- MED23 (mediator complex subunit 23): Mediator of RNA polymerase II transcription subunit 23
- MED24 (mediator complex subunit 24): Mediator of RNA polymerase II transcription subunit 24
- MED26 (mediator complex subunit 26): Mediator of RNA polymerase II transcription subunit 26
- MED27 (mediator complex subunit 27): Mediator of RNA polymerase II transcription subunit 27
- MED7 (mediator complex subunit 7): Mediator of RNA polymerase II transcription subunit 7
